Pathway figure: G-protein coupled receptor, PI3K and Rho signaling pathways regulate the cascades of Tau and amyloidB in Alzheimer’s disease
Paper: G-protein coupled receptor, PI3K and Rho signaling pathways regulate the cascades of Tau and amyloid-β in Alzheimer’s disease. Smita Eknath Desale, et al. Mol Biomed. 2021 Dec;2:17. PMC8607389, F1
Automatic matches of the figure's words to Homo sapiens gene names (unchecked): ROCK2, RHOA, PTEN, CASP9, BAD, MDM2, BCL2, PDK1, MTOR, CCND1
Automatic matches of the figure's words to Mus musculus gene names (unchecked): Rock2, Rhoa, Pten, Casp9, Bad, Mdm2, Bcl2, Pdk1, Mtor, Ccnd1

Caption: GPCR influence PI3K/Akt signaling. Among various GPCR G12/13, Gi/o, Gq, Gs are known to activate PI3K/Akt cell survival pathway via its Gα or Gβγ subunit. Along with PI3K/Akt signaling G12/13 activate RhoA/ROCK pathway, Gi/o involves in maintaining intracellular levels of Ca2+, Gq with the ROS production, and Gas with secondary messenger cAMP. The regulation of PI3K is carried out by PTEN, a phosphatase of PI 3, 4, 5-P3, which inhibits PI3K directly. Upon activation of PI3K, Akt phosphorylation occurs via PDK1 kinase, followed by mTOR pathway activation, which inhibits autophagy response by inhibiting the conversion of LC3-l to LC3-ll. Akt specifically affects various downstream signaling pathway such as inhibition of GSK-3β, BAD, IKK, Casp9, P27, P21, and activates mDm2, which is involved in the p53-mediated response. This indicates a wide importance of Akt signaling in various cellular pathways
